UMP biosynthesis via de novo pathway in Cellvibrio japonicus (strain Ueda107) (Pseudomonas fluorescens subsp. cellulosa)

Class: Pyrimidine metabolism

Sub-pathway: (S)-dihydroorotate from bicarbonate
Step 2 of 3: Aspartate carbamoyltransferase catalytic subunit, gene pyrB (CJA_2419), UniProt B3PKF2, EC 2.1.3.2
  carbamoyl phosphate + L-aspartate = N-carbamoyl-L-aspartate + phosphate + H(+) [RHEA:20013]
  Evidence for the pathway: by sequence model

Sub-pathway: orotate from (S)-dihydroorotate (quinone route)
Step 1 of 1: Dihydroorotate dehydrogenase (quinone), gene pyrD (CJA_2158), UniProt B3PIL8, EC 1.3.5.2
  (S)-dihydroorotate + a quinone = orotate + a quinol [RHEA:30187]
  Cofactors: FMN
  Location: Cell membrane; Peripheral membrane protein
  Function: Catalyzes the conversion of dihydroorotate to orotate with quinone as electron acceptor.
  Evidence for the pathway: by sequence model

Sub-pathway: UMP from orotate
Step 1 of 2: Orotate phosphoribosyltransferase, gene pyrE (CJA_3528), UniProt B3PG74, EC 2.4.2.10
  orotidine 5'-phosphate + diphosphate = orotate + 5-phospho-alpha-D-ribose 1-diphosphate [RHEA:10380]
  Cofactors: Mg(2+)
  Function: Catalyzes the transfer of a ribosyl phosphate group from 5-phosphoribose 1-diphosphate to orotate, leading to the formation of orotidine monophosphate (OMP).
  Evidence for the pathway: by sequence model
Step 2 of 2: Orotidine 5'-phosphate decarboxylase, gene pyrF (CJA_3170), UniProt B3PDW7, EC 4.1.1.23
  orotidine 5'-phosphate + H(+) = UMP + CO2 [RHEA:11596]
  Evidence for the pathway: by sequence model
